mecillinam (cpd30724) in ModelSEED biochemistry

formula C15H23N3O3S, charge 0, mass 325.0

Formed in:
- mecillinam [inside] <=> mecillinam [outside] (rxn39167)